Pathway: NAD(+) biosynthesis
Organism: Methanothrix thermoacetophila (strain DSM 6194 / JCM 14653 / NBRC 101360 / PT) (Methanosaeta thermophila)

Class: Cofactor biosynthesis

Sub-pathway: NAD(+) from nicotinamide D-ribonucleotide
Step 1 of 1: Nicotinamide-nucleotide adenylyltransferase, gene Mthe_0206, UniProt A0B5N0, EC 2.7.7.1
  beta-nicotinamide D-ribonucleotide + ATP + H(+) = diphosphate + NAD(+) [RHEA:21360]
  Location: Cytoplasm
  Evidence for the pathway: by sequence model
